SynGO synapse annotation of Ppfia3
Organism: Mus musculus
Type: Gene Ontology causal activity model
Rationale: The authors raised antibodies that recognize specific liprin alpha isoforms, and used these in confocal microscopy on cultured neurons. Specificity of the antibody is verified by western blot in HEK293 cells (Figure 2). Liprin a3 was found to colocalize with the presynaptic marker Bassoon (figure 11) and postsynaptic marker PSD-95 (Figure 12), suggesting a synaptic localization. There is, however, a clear extrasynaptic signal as well. Spangler et.al. used a different antibody, and also found a synaptic localization of liprin a3 using confocal microscopy.. Experimental description: Figure 11. Subcellular localization of Liprin-a1-4 and the presynaptic protein Bassoon in primary neurons. A-X: Liprin-a2 (G-L) and -a 3 (M-R) partially co-localize with Bassoon; Liprin-a1 (A-F) and Liprin-a4 (S-X) show a more diffuse expression. Confocal microscopy images of immunocytochemistry of primary mouse cortical neurons DIV14-21.

Annotated activities:
1. activity of Ppfia3 [cell-based assay, confocal microscopy, immunodetection assay: PMID 21618221]
   occurs in: synapse (part of cerebral cortex) [PMID 21618221]

Gene products: Ppfia3